A KEGG BRITE hierarchy (part 10 of 34)

## 1. Oxidoreductase reactions
      R09405 Aflatoxin B1 + Oxygen + NADPH + H+  Aflatoxin M1 + H2O + NADP+
      R09406 Aflatoxin M1 + Oxygen + NADPH + H+  Aflatoxin-M1-8,9-epoxide + H2O + NADP+
      R09407 Aflatoxin B1 + Oxygen + NADPH + H+  Aflatoxin B1-endo-8,9-epoxide + H2O + NADP+
      R09408 Aflatoxin B1 + Oxygen + NADPH + H+  Aflatoxin B1-exo-8,9-epoxide + H2O + NADP+
      R09416 7,12-Dimethylbenz[a]anthracene + Oxygen + NADPH + H+  1a,11b-Dihydro-4,9-dimethylbenz[a]anthra[3,4-b]oxirene + H2O + NADP+
      R09418 trans-3,4-Dihydro-3,4-dihydroxy-7,12-dimethylbenz[a]anthracene + Oxygen + NADPH + H+  (1aalpha,2beta,3alpha,11calpha)-1a,2,3,11c-Tetrahydro-6,11-dimethylbenzo[6,7]phenanthro[3,4-b]oxirene-2,3-diol + H2O + NADP+
      R09421 4-(N-Nitrosomethylamino)-1-(3-pyridyl)-1-butanone + Oxygen + NADPH + H+  4-[(Hydroxymethyl)nitrosoamino]-1-(3-pyridinyl)-1-butanone + H2O + NADP+
      R09423 4-(N-Nitrosomethylamino)-1-(3-pyridyl)-1-butanone + Oxygen + NADPH + H+  4-Hydroxy-4-(methylnitrosoamino)-1-(3-pyridinyl)-1-butanone + H2O + NADP+
      R09424 4-(Methylnitrosamino)-1-(3-pyridyl)-1-butanol + Oxygen + NADPH + H+  1-(Methylnitrosoamino)-4-(3-pyridinyl)-1,4-butanediol + H2O + NADP+
      R09425 4-(Methylnitrosamino)-1-(3-pyridyl)-1-butanol + Oxygen + NADPH + H+  alpha-[3-[(Hydroxymethyl)nitrosoamino]propyl]-3-pyridinemethanol + H2O + NADP+
      R09442 7,12-Dimethylbenz[a]anthracene + Oxygen + NADPH + H+  7,12-Dimethylbenz[a]anthracene 5,6-oxide + H2O + NADP+
    1.14.14.3
      R10551 Long-chain aldehyde + Reduced FMN + Oxygen  Long-chain fatty acid + hn + FMN + H2O
    1.14.14.5
      R07210 Alkanesulfonate + Reduced FMN + Oxygen  Aldehyde + FMN + Sulfite + H2O
      R10206 Methanesulfonic acid + Reduced FMN + Oxygen  FMN + Sulfite + H2O + Formaldehyde
    1.14.14.8
      R09517 Anthranilate + FADH2 + Oxygen  3-Hydroxyanthranilate + FAD + H2O
    1.14.14.9
      R02698 4-Hydroxyphenylacetate + Oxygen + NADH + H+  3,4-Dihydroxyphenylacetate + NAD+ + H2O
      R03299 3-Hydroxyphenylacetate + Oxygen + NADH + H+  3,4-Dihydroxyphenylacetate + NAD+ + H2O
    1.14.14.10
      R09798 Nitrilotriacetic acid + Reduced FMN + Oxygen  Iminodiacetate + Glyoxylate + FMN + H2O
    1.14.14.11
      R05488 Styrene + FADH2 + Oxygen  (S)-2-Phenyloxirane + FAD + H2O
    1.14.14.12
      R09819 3-Hydroxy-9,10-secoandrosta-1,3,5(10)-triene-9,17-dione + Reduced FMN + Oxygen  3,4-Dihydroxy-9,10-secoandrosta-1,3,5(10)-triene-9,17-dione + FMN + H2O
    1.14.14.13
      R08908 4-(gamma-L-Glutamylamino)butanoyl-[acp] + Reduced FMN + Oxygen  4-(gamma-L-Glutamylamino)-(2S)-2-hydroxybutanoyl-[acp] + FMN + H2O
    1.14.14.14
      R01840 Androstenedione + [Reduced NADPH---hemoprotein reductase] + Oxygen  19-Hydroxyandrost-4-ene-3,17-dione + [Oxidized NADPH---hemoprotein reductase] + H2O
      R02351 19-Oxoandrost-4-ene-3,17-dione + Oxygen + [Reduced NADPH---hemoprotein reductase]  Estrone + Formate + [Oxidized NADPH---hemoprotein reductase] + H2O
      R02501 Testosterone + [Reduced NADPH---hemoprotein reductase] + Oxygen  19-Hydroxytestosterone + [Oxidized NADPH---hemoprotein reductase] + H2O
      R03087 19-Oxotestosterone + Oxygen + [Reduced NADPH---hemoprotein reductase]  Estradiol-17beta + Formate + [Oxidized NADPH---hemoprotein reductase] + H2O
      R04759 19-Hydroxyandrost-4-ene-3,17-dione + [Reduced NADPH---hemoprotein reductase] + Oxygen  19-Oxoandrost-4-ene-3,17-dione + [Oxidized NADPH---hemoprotein reductase] + 2 H2O
      R04761 19-Hydroxytestosterone + [Reduced NADPH---hemoprotein reductase] + Oxygen  19-Oxotestosterone + [Oxidized NADPH---hemoprotein reductase] + 2 H2O
      R10511 Testosterone + 3 Oxygen + 3 [Reduced NADPH---hemoprotein reductase]  Estradiol-17beta + Formate + 4 H2O + 3 [Oxidized NADPH---hemoprotein reductase]
      R10515 Androstenedione + 3 Oxygen + 3 [Reduced NADPH---hemoprotein reductase]  Estrone + Formate + 4 H2O + 3 [Oxidized NADPH---hemoprotein reductase]
    1.14.14.15
      R10731 (S)-3-Chloro-beta-tyrosyl-[pcp] + FADH2 + Oxygen  (S)-3-Chloro-4,5-dihydroxy-beta-phenylalanyl-[pcp] + FAD + H2O
    1.14.14.16
      R02130 Steroid + [Reduced NADPH---hemoprotein reductase] + Oxygen  21-Hydroxysteroid + [Oxidized NADPH---hemoprotein reductase] + H2O
      R02213 Progesterone + [Reduced NADPH---hemoprotein reductase] + Oxygen  11-Deoxycorticosterone + [Oxidized NADPH---hemoprotein reductase] + H2O
      R02838 21-Deoxycortisol + [Reduced NADPH---hemoprotein reductase] + Oxygen  Cortisol + [Oxidized NADPH---hemoprotein reductase] + H2O
      R03326 17alpha-Hydroxyprogesterone + [Reduced NADPH---hemoprotein reductase] + Oxygen  11-Deoxycortisol + [Oxidized NADPH---hemoprotein reductase] + H2O
      R03784 Pregnenolone + [Reduced NADPH---hemoprotein reductase] + Oxygen  21-Hydroxypregnenolone + [Oxidized NADPH---hemoprotein reductase] + H2O
      R03849 11beta-Hydroxyprogesterone + [Reduced NADPH---hemoprotein reductase] + Oxygen  Corticosterone + [Oxidized NADPH---hemoprotein reductase] + H2O
      R04675 17alpha-Hydroxypregnenolone + [Reduced NADPH---hemoprotein reductase] + Oxygen  17alpha,21-Dihydroxypregnenolone + [Oxidized NADPH---hemoprotein reductase] + H2O
    1.14.14.17
      R02874 Squalene + Oxygen + [Reduced NADPH---hemoprotein reductase]  (S)-2,3-Epoxysqualene + [Oxidized NADPH---hemoprotein reductase] + H2O
    1.14.14.18
      R00311 Heme + 3 [Reduced NADPH---hemoprotein reductase] + 3 Oxygen  Biliverdin + CO + Fe2+ + 3 [Oxidized NADPH---hemoprotein reductase] + 3 H2O
    1.14.14.19
      R02131 Steroid + [Reduced NADPH---hemoprotein reductase] + Oxygen  17alpha-Hydroxysteroid + [Oxidized NADPH---hemoprotein reductase] + H2O
      R02211 Progesterone + [Reduced NADPH---hemoprotein reductase] + Oxygen  17alpha-Hydroxyprogesterone + [Oxidized NADPH---hemoprotein reductase] + H2O
      R03783 Pregnenolone + [Reduced NADPH---hemoprotein reductase] + Oxygen  17alpha-Hydroxypregnenolone + [Oxidized NADPH---hemoprotein reductase] + H2O
      R04852 21-Deoxycortisol + [Oxidized NADPH---hemoprotein reductase] + H2O  11beta-Hydroxyprogesterone + [Reduced NADPH---hemoprotein reductase] + Oxygen
      R04853 20alpha-Hydroxycholesterol + [Reduced NADPH---hemoprotein reductase] + Oxygen  17alpha,20alpha-Dihydroxycholesterol + [Oxidized NADPH---hemoprotein reductase] + H2O
      R13212 5alpha-Pregnane-3,20-dione + [Reduced NADPH---hemoprotein reductase] + Oxygen  5alpha-Pregnan-17alpha-ol-3,20-dione + [Oxidized NADPH---hemoprotein reductase] + H2O
      R13213 Allopregnanolone + [Reduced NADPH---hemoprotein reductase] + Oxygen  5alpha-Pregnane-3alpha,17alpha-diol-20-one + [Oxidized NADPH---hemoprotein reductase] + H2O
    1.14.14.20
      R11653 Phenol + FADH2 + Oxygen  Catechol + FAD + H2O
    1.14.14.21
      R11161 Dibenzothiophene + Reduced FMN + Oxygen  Dibenzothiophene-5-oxide + FMN + H2O
      R11162 Dibenzothiophene-5-oxide + Reduced FMN + Oxygen  Dibenzothiophene-5,5-dioxide + FMN + H2O
      R11163 Dibenzothiophene + 2 Reduced FMN + 2 Oxygen  Dibenzothiophene-5,5-dioxide + 2 FMN + 2 H2O
    1.14.14.22
      R11164 Dibenzothiophene-5,5-dioxide + Reduced FMN + Oxygen + NADH  2'-Hydroxybiphenyl-2-sulfinate + FMN + H2O + NAD+ + H+
      R12538 Dibenzothiophene-5,5-dioxide + FMN-N5-peroxide  2'-Hydroxybiphenyl-2-sulfinate + FMN-N5-oxide
      R12539 FMN-N5-oxide + NADH  FMN + H2O + NAD+ + H+
      R12756 Reduced FMN + Oxygen  FMN-N5-peroxide
    1.14.14.23
      R01463 Cholesterol + Oxygen + [Reduced NADPH---hemoprotein reductase]  7alpha-Hydroxycholesterol + [Oxidized NADPH---hemoprotein reductase] + H2O
      R07372 Cholest-5-ene-3beta,26-diol + [Reduced NADPH---hemoprotein reductase] + Oxygen  7alpha,27-Dihydroxycholesterol + [Oxidized NADPH---hemoprotein reductase] + H2O
      R08961 Dehydroepiandrosterone + Oxygen + [Reduced NADPH---hemoprotein reductase]  7alpha-Hydroxydehydroepiandrosterone + [Oxidized NADPH---hemoprotein reductase] + H2O
    1.14.14.24
      R03611 Calcidiol + [Oxidized NADPH---hemoprotein reductase] + H2O  Vitamin D3 + [Reduced NADPH---hemoprotein reductase] + Oxygen
    1.14.14.25
      R07207 Cholesterol + [Reduced NADPH---hemoprotein reductase] + Oxygen  Cerebrosterol + [Oxidized NADPH---hemoprotein reductase] + H2O
    1.14.14.26
      R07208 Cerebrosterol + [Reduced NADPH---hemoprotein reductase] + Oxygen  (24S)-Cholest-5-ene-3beta,7alpha,24-triol + [Oxidized NADPH---hemoprotein reductase] + H2O
    1.14.14.27
      R11348 Resorcinol + FADH2 + Oxygen  Benzene-1,2,4-triol + FAD + H2O
    1.14.14.29
      R07209 25-Hydroxycholesterol + [Reduced NADPH---hemoprotein reductase] + Oxygen  Cholest-5-ene-3beta,7alpha,25-triol + [Oxidized NADPH---hemoprotein reductase] + H2O
      R07372 Cholest-5-ene-3beta,26-diol + [Reduced NADPH---hemoprotein reductase] + Oxygen  7alpha,27-Dihydroxycholesterol + [Oxidized NADPH---hemoprotein reductase] + H2O
      R08727 3beta-Hydroxy-5-cholestenoate + Oxygen + NADPH + H+  3beta,7alpha-Dihydroxy-5-cholestenoate + NADP+ + H2O
      R08943 Pregnenolone + NADPH + H+ + Oxygen  7alpha-Hydroxypregnenolone + NADP+ + H2O
    1.14.14.30
      R11403 2-Methylpropanamine + FADH2 + Oxygen  N-(2-Methylpropanyl)hydroxylamine + FAD + H2O
      R11404 2-Methylpropanamine + Reduced FMN + Oxygen  N-(2-Methylpropanyl)hydroxylamine + FMN + H2O
    1.14.14.31
      R11055 Myrcene + [Reduced NADPH---hemoprotein reductase] + Oxygen  (R)-Ipsdienol + [Oxidized NADPH---hemoprotein reductase] + H2O
    1.14.14.32
      R08517 17alpha-Hydroxypregnenolone + [Reduced NADPH---hemoprotein reductase] + Oxygen  Dehydroepiandrosterone + Acetate + [Oxidized NADPH---hemoprotein reductase] + H2O
      R08518 17alpha-Hydroxyprogesterone + [Reduced NADPH---hemoprotein reductase] + Oxygen  Androstenedione + Acetate + [Oxidized NADPH---hemoprotein reductase] + H2O
      R13218 5alpha-Pregnane-3alpha,17alpha-diol-20-one + [Reduced NADPH---hemoprotein reductase] + Oxygen  Androsterone + Acetate + [Oxidized NADPH---hemoprotein reductase] + H2O
      R13460 21-Deoxycortisol + [Reduced NADPH---hemoprotein reductase] + Oxygen  11beta-Hydroxyandrost-4-ene-3,17-dione + Acetate + [Oxidized NADPH---hemoprotein reductase] + H2O
    1.14.14.33
      R11454 EDTA + Reduced FMN + Oxygen  Ethylenediaminetriacetic acid + Glyoxylate + FMN + H2O
      R11455 Ethylenediaminetriacetic acid + Reduced FMN + Oxygen  Ethylenediamine-N,N'-diacetic acid + Glyoxylate + FMN + H2O
      R11456 EDTA + 2 Reduced FMN + 2 Oxygen  Ethylenediamine-N,N'-diacetic acid + 2 Glyoxylate + 2 FMN + 2 H2O
    1.14.14.34
      R10206 Methanesulfonic acid + Reduced FMN + Oxygen  FMN + Sulfite + H2O + Formaldehyde
    1.14.14.35
      R11457 Dimethyl sulfone + Reduced FMN + Oxygen  Methanesulfinic acid + Formaldehyde + FMN + H2O
      R10203 Dimethyl sulfone + 2 Reduced FMN + 2 Oxygen  Methanesulfonic acid + Formaldehyde + 2 FMN + 2 H2O
    1.14.14.36
      R00730 L-Tyrosine + Oxygen + [Reduced NADPH---hemoprotein reductase]  N-Hydroxy-L-tyrosine + [Oxidized NADPH---hemoprotein reductase] + H2O
      R04460 N-Hydroxy-L-tyrosine + Oxygen + [Reduced NADPH---hemoprotein reductase]  N,N-Dihydroxy-L-tyrosine + [Oxidized NADPH---hemoprotein reductase] + H2O
      R07190 N,N-Dihydroxy-L-tyrosine  (E)-4-Hydroxyphenylacetaldehyde oxime + CO2 + H2O
      R10671 L-Tyrosine + 2 Oxygen + 2 [Reduced NADPH---hemoprotein reductase]  (E)-4-Hydroxyphenylacetaldehyde oxime + 2 [Oxidized NADPH---hemoprotein reductase] + 3 H2O + CO2
    1.14.14.37
      R02708 4-Hydroxyphenylacetonitrile + Oxygen + [Reduced NADPH---hemoprotein reductase]  (S)-4-Hydroxymandelonitrile + [Oxidized NADPH---hemoprotein reductase] + H2O
      R04306 (Z)-4-Hydroxyphenylacetaldehyde oxime  4-Hydroxyphenylacetonitrile + H2O
      R05728 (E)-4-Hydroxyphenylacetaldehyde oxime + [Reduced NADPH---hemoprotein reductase] + Oxygen  (S)-4-Hydroxymandelonitrile + [Oxidized NADPH---hemoprotein reductase] + 2 H2O
      R11442 (E)-4-Hydroxyphenylacetaldehyde oxime  (Z)-4-Hydroxyphenylacetaldehyde oxime
    1.14.14.38
      R08663 L-Valine + 2 Oxygen + 2 [Reduced NADPH---hemoprotein reductase]  (E)-2-Methylpropanal oxime + 2 [Oxidized NADPH---hemoprotein reductase] + CO2 + 3 H2O
      R10031 L-Valine + Oxygen + [Reduced NADPH---hemoprotein reductase]  N-Hydroxy-L-valine + [Oxidized NADPH---hemoprotein reductase] + H2O
      R10032 N-Hydroxy-L-valine + Oxygen + [Reduced NADPH---hemoprotein reductase]  N,N-Dihydroxy-L-valine + [Oxidized NADPH---hemoprotein reductase] + H2O
      R10033 N,N-Dihydroxy-L-valine  (E)-2-Methylpropanal oxime + CO2 + H2O
      R10027 L-Isoleucine + Oxygen + [Reduced NADPH---hemoprotein reductase]  N-Hydroxy-L-isoleucine + [Oxidized NADPH---hemoprotein reductase] + H2O
      R10028 N-Hydroxy-L-isoleucine + Oxygen + [Reduced NADPH---hemoprotein reductase]  N,N-Dihydroxy-L-isoleucine + [Oxidized NADPH---hemoprotein reductase] + H2O
      R10029 N,N-Dihydroxy-L-isoleucine  (E)-2-Methylbutanal oxime + CO2 + H2O
    1.14.14.39
      R09403 L-Isoleucine + 2 Oxygen + 2 [Reduced NADPH---hemoprotein reductase]  (E)-2-Methylbutanal oxime + 2 [Oxidized NADPH---hemoprotein reductase] + CO2 + 3 H2O
      R10027 L-Isoleucine + Oxygen + [Reduced NADPH---hemoprotein reductase]  N-Hydroxy-L-isoleucine + [Oxidized NADPH---hemoprotein reductase] + H2O
      R10028 N-Hydroxy-L-isoleucine + Oxygen + [Reduced NADPH---hemoprotein reductase]  N,N-Dihydroxy-L-isoleucine + [Oxidized NADPH---hemoprotein reductase] + H2O
      R10029 N,N-Dihydroxy-L-isoleucine  (E)-2-Methylbutanal oxime + CO2 + H2O
      R10031 L-Valine + Oxygen + [Reduced NADPH---hemoprotein reductase]  N-Hydroxy-L-valine + [Oxidized NADPH---hemoprotein reductase] + H2O
      R10032 N-Hydroxy-L-valine + Oxygen + [Reduced NADPH---hemoprotein reductase]  N,N-Dihydroxy-L-valine + [Oxidized NADPH---hemoprotein reductase] + H2O
      R10033 N,N-Dihydroxy-L-valine  (E)-2-Methylpropanal oxime + CO2 + H2O
    1.14.14.40
      R09578 L-Phenylalanine + 2 Oxygen + 2 [Reduced NADPH---hemoprotein reductase]  (E)-Phenylacetaldoxime + 2 [Oxidized NADPH---hemoprotein reductase] + CO2 + 3 H2O
      R09579 L-Phenylalanine + Oxygen + [Reduced NADPH---hemoprotein reductase]  N-Hydroxy-L-phenylalanine + [Oxidized NADPH---hemoprotein reductase] + H2O
      R09580 N-Hydroxy-L-phenylalanine + Oxygen + [Reduced NADPH---hemoprotein reductase]  N,N-Dihydroxy-L-phenylalanine + [Oxidized NADPH---hemoprotein reductase] + H2O
      R09581 N,N-Dihydroxy-L-phenylalanine  (E)-Phenylacetaldoxime + CO2 + H2O
      R08652 L-Phenylalanine + 2 Oxygen + 2 [Reduced NADPH---hemoprotein reductase]  (Z)-Phenylacetaldehyde oxime + 2 [Oxidized NADPH---hemoprotein reductase] + CO2 + 3 H2O
    1.14.14.41
      R10030 (E)-2-Methylbutanal oxime  (Z)-2-Methylbutanal oxime
      R10034 (E)-2-Methylpropanal oxime  (Z)-2-Methylpropanal oxime
      R11597 (E)-2-Methylbutanal oxime + [Reduced NADPH---hemoprotein reductase] + Oxygen  (2R)-2-Hydroxy-2-methylbutanenitrile + [Oxidized NADPH---hemoprotein reductase] + 2 H2O
      R11598 (E)-2-Methylpropanal oxime + [Reduced NADPH---hemoprotein reductase] + Oxygen  Acetone cyanohydrin + [Oxidized NADPH---hemoprotein reductase] + 2 H2O
      R11639 (Z)-2-Methylbutanal oxime  2-Methylbutanenitrile + H2O
      R11640 2-Methylbutanenitrile + [Reduced NADPH---hemoprotein reductase] + Oxygen  (2R)-2-Hydroxy-2-methylbutanenitrile + [Oxidized NADPH---hemoprotein reductase] + H2O
      R11641 (Z)-2-Methylpropanal oxime  Isobutyronitrile + H2O
      R11642 Isobutyronitrile + [Reduced NADPH---hemoprotein reductase] + Oxygen  Acetone cyanohydrin + [Oxidized NADPH---hemoprotein reductase] + H2O
    1.14.14.42
      R11646 L-Polyhomomethionine + 2 [Reduced NADPH---hemoprotein reductase] + 2 Oxygen  omega-(Methylthio)-(E)-alkanal oxime + 2 [Oxidized NADPH---hemoprotein reductase] + CO2 + 3 H2O
      R11647 L-Polyhomomethionine + [Reduced NADPH---hemoprotein reductase] + Oxygen  L-N-Hydroxypolyhomomethionine + [Oxidized NADPH---hemoprotein reductase] + H2O
      R11648 L-N-Hydroxypolyhomomethionine + [Reduced NADPH---hemoprotein reductase] + Oxygen  L-N,N-Dihydroxypolyhomomethionine + [Oxidized NADPH---hemoprotein reductase] + H2O
      R11649 L-N,N-Dihydroxypolyhomomethionine  omega-(Methylthio)-(E)-alkanal oxime + CO2 + H2O
      R08665 Homomethionine + 2 [Reduced NADPH---hemoprotein reductase] + 2 Oxygen  4-Methylthiobutanaldoxime + 2 [Oxidized NADPH---hemoprotein reductase] + CO2 + 3 H2O
      R08670 Dihomomethionine + 2 [Reduced NADPH---hemoprotein reductase] + 2 Oxygen  5-Methylthiopentanaldoxime + 2 [Oxidized NADPH---hemoprotein reductase] + CO2 + 3 H2O
      R08672 Trihomomethionine + 2 [Reduced NADPH---hemoprotein reductase] + 2 Oxygen  6-Methylthiohexanaldoxime + 2 [Oxidized NADPH---hemoprotein reductase] + CO2 + 3 H2O
      R08673 Tetrahomomethionine + 2 [Reduced NADPH---hemoprotein reductase] + 2 Oxygen  7-Methylthioheptanaldoxime + 2 [Oxidized NADPH---hemoprotein reductase] + CO2 + 3 H2O
      R08674 Pentahomomethionine + 2 [Reduced NADPH---hemoprotein reductase] + 2 Oxygen  8-Methylthiooctanaldoxime + 2 [Oxidized NADPH---hemoprotein reductase] + CO2 + 3 H2O
      R08675 Hexahomomethionine + 2 [Reduced NADPH---hemoprotein reductase] + 2 Oxygen  9-Methylthiononanaldoxime + 2 [Oxidized NADPH---hemoprotein reductase] + CO2 + 3 H2O
    1.14.14.43
      R11650 omega-(Methylthio)-(E)-alkanal oxime + [Reduced NADPH---hemoprotein reductase] + Glutathione + Oxygen  (E)-1-(Glutathione-S-yl)-omega-(methylthio)alkylhydroximate + [Oxidized NADPH---hemoprotein reductase] + 2 H2O
      R11651 omega-(Methylthio)-(E)-alkanal oxime + [Reduced NADPH---hemoprotein reductase] + Oxygen  1-aci-Nitro-omega-(methylthio)alkane + [Oxidized NADPH---hemoprotein reductase] + H2O
      R11652 1-aci-Nitro-omega-(methylthio)alkane + Glutathione  (E)-1-(Glutathione-S-yl)-omega-(methylthio)alkylhydroximate + H2O
      R08666 4-Methylthiobutanaldoxime + L-Cysteine + [Reduced NADPH---hemoprotein reductase] + Oxygen  S-(4-Methylthiobutylthiohydroximoyl)-L-cysteine + [Oxidized NADPH---hemoprotein reductase] + 2 H2O
    1.14.14.44
      R07638 (Z)-Phenylacetaldehyde oxime  Phenylacetonitrile + H2O
      R10041 (E)-Phenylacetaldoxime  (Z)-Phenylacetaldehyde oxime
      R11732 (E)-Phenylacetaldoxime + [Reduced NADPH---hemoprotein reductase] + Oxygen  Mandelonitrile + [Oxidized NADPH---hemoprotein reductase] + 2 H2O
      R11733 Phenylacetonitrile + [Reduced NADPH---hemoprotein reductase] + Oxygen  Mandelonitrile + [Oxidized NADPH---hemoprotein reductase] + H2O
    1.14.14.45
      R11734 Indole-3-acetaldehyde oxime + [Reduced NADPH---hemoprotein reductase] + Glutathione + Oxygen  S-[(E)-N-Hydroxy(indol-3-yl)acetimidoyl]-L-glutathione + [Oxidized NADPH---hemoprotein reductase] + 2 H2O
      R11735 Indole-3-acetaldehyde oxime + [Reduced NADPH---hemoprotein reductase] + Oxygen  Indole-3-acetaldoxime N-oxide + [Oxidized NADPH---hemoprotein reductase] + H2O
      R11736 Indole-3-acetaldoxime N-oxide + Glutathione  S-[(E)-N-Hydroxy(indol-3-yl)acetimidoyl]-L-glutathione + H2O
      R11737 (E)-Phenylacetaldoxime + [Reduced NADPH---hemoprotein reductase] + Glutathione + Oxygen  S-[(Z)-N-Hydroxy(phenyl)acetimidoyl]-L-glutathione + [Oxidized NADPH---hemoprotein reductase] + 2 H2O
      R11738 (E)-Phenylacetaldoxime + [Reduced NADPH---hemoprotein reductase] + Oxygen  1-aci-Nitro-2-phenylethane + [Oxidized NADPH---hemoprotein reductase] + H2O
      R11739 1-aci-Nitro-2-phenylethane + Glutathione  S-[(Z)-N-Hydroxy(phenyl)acetimidoyl]-L-glutathione + H2O
      R08168 Indole-3-acetaldehyde oxime + L-Cysteine + NADPH + Oxygen + H+  S-(Indolylmethylthiohydroximoyl)-L-cysteine + NADP+ + 2 H2O
      R08607 Indole-3-acetaldehyde oxime + NADPH + Oxygen + H+  Indole-3-acetaldoxime N-oxide + NADP+ + H2O
      R10670 (E)-Phenylacetaldoxime + L-Cysteine + NADPH + Oxygen + H+  S-(Phenylacetothiohydroximoyl)-L-cysteine + NADP+ + 2 H2O
      R10672 (E)-4-Hydroxyphenylacetaldehyde oxime + L-Cysteine + NADPH + Oxygen + H+  S-(Hydroxyphenylacetothiohydroximoyl)-L-cysteine + NADP+ + 2 H2O
    1.14.14.46
      R10123 Long-chain acyl-[acyl-carrier protein] + 2 Reduced flavodoxin + 3 Oxygen  Pimeloyl-[acyl-carrier protein] + n-Alkanal + 2 Oxidized flavodoxin + 3 H2O
    1.14.14.47
      R11711 2 L-Arginine + 3 Reduced flavodoxin + 4 Oxygen  2 L-Citrulline + 2 Nitric oxide + 3 Oxidized flavodoxin + 4 H2O
      R11712 2 L-Arginine + 2 Reduced flavodoxin + 2 Oxygen  2 N(omega)-Hydroxyarginine + 2 Oxidized flavodoxin + 2 H2O
      R11713 2 N(omega)-Hydroxyarginine + Reduced flavodoxin + 2 Oxygen  2 L-Citrulline + 2 Nitric oxide + Oxidized flavodoxin + 2 H2O
    1.14.14.48
      R11806 Jasmonoyl-L-amino acid + [Reduced NADPH---hemoprotein reductase] + Oxygen  12-Hydroxyjasmonoyl-L-amino acid + [Oxidized NADPH---hemoprotein reductase] + H2O
    1.14.14.49
      R11807 12-Hydroxyjasmonoyl-L-amino acid + 2 [Reduced NADPH---hemoprotein reductase] + 2 Oxygen  12-Hydroxy-12-oxojasmonoyl-L-amino acid + 2 [Oxidized NADPH---hemoprotein reductase] + 3 H2O
      R11808 12-Hydroxyjasmonoyl-L-amino acid + [Reduced NADPH---hemoprotein reductase] + Oxygen  12-Oxojasmonoyl-L-amino acid + [Oxidized NADPH---hemoprotein reductase] + 2 H2O
      R11809 12-Oxojasmonoyl-L-amino acid + [Reduced NADPH---hemoprotein reductase] + Oxygen  12-Hydroxy-12-oxojasmonoyl-L-amino acid + [Oxidized NADPH---hemoprotein reductase] + H2O
    1.14.14.50
      R11810 16-Methoxytabersonine + [Reduced NADPH---hemoprotein reductase] + Oxygen  (3R)-3-Hydroxy-16-methoxy-1,2-didehydro-2,3-dihydrotabersonine + [Oxidized NADPH---hemoprotein reductase] + H2O
      R11811 Tabersonine + [Reduced NADPH---hemoprotein reductase] + Oxygen  (3R)-3-Hydroxy-1,2-didehydro-2,3-dihydrotabersonine + [Oxidized NADPH---hemoprotein reductase] + H2O
    1.14.14.51
      R02468 (S)-Limonene + Oxygen + [Reduced NADPH---hemoprotein reductase]  (-)-trans-Carveol + [Oxidized NADPH---hemoprotein reductase] + H2O
    1.14.14.52
      R02470 (S)-Limonene + [Reduced NADPH---hemoprotein reductase] + Oxygen  (-)-Perillyl alcohol + [Oxidized NADPH---hemoprotein reductase] + H2O
    1.14.14.53
      R06119 (R)-Limonene + [Reduced NADPH---hemoprotein reductase] + Oxygen  (+)-trans-Carveol + [Oxidized NADPH---hemoprotein reductase] + H2O
    1.14.14.54
      R05487 Phenylacetic acid + [Reduced NADPH---hemoprotein reductase] + Oxygen  2-Hydroxyphenylacetate + [Oxidized NADPH---hemoprotein reductase] + H2O
    1.14.14.55
      R05727 Quinine + [Reduced NADPH---hemoprotein reductase] + Oxygen  3-Hydroxyquinine + [Oxidized NADPH---hemoprotein reductase] + H2O
    1.14.14.56
      R10076 1,8-Cineole + [Reduced NADPH---hemoprotein reductase] + Oxygen  2-exo-Hydroxy-1,8-cineole + [Oxidized NADPH---hemoprotein reductase] + H2O
    1.14.14.57
      R07205 Taurochenodeoxycholate + [Reduced NADPH---hemoprotein reductase] + Oxygen  Taurohyocholate + [Oxidized NADPH---hemoprotein reductase] + H2O
      R07206 Lithocholic acid + [Reduced NADPH---hemoprotein reductase] + Oxygen  Hyodeoxycholate + [Oxidized NADPH---hemoprotein reductase] + H2O
    1.14.14.58
      R10562 (E,E)-Geranyllinalool + [Reduced NADPH---hemoprotein reductase] + Oxygen  (E,E)-4,8,12-Trimethyltrideca-1,3,7,11-tetraene + But-3-en-2-one + [Oxidized NADPH---hemoprotein reductase] + 2 H2O
    1.14.14.59
      R11949 Nerolidol + [Reduced NADPH---hemoprotein reductase] + Oxygen  (3E)-4,8-Dimethylnona-1,3,7-triene + But-3-en-2-one + [Oxidized NADPH---hemoprotein reductase] + 2 H2O
    1.14.14.60
      R11951 Ferruginol + [Reduced NADPH---hemoprotein reductase] + Oxygen  11-Hydroxyferruginol + [Oxidized NADPH---hemoprotein reductase] + H2O
      R11988 Sugiol + [Reduced NADPH---hemoprotein reductase] + Oxygen  11-Hydroxysugiol + [Oxidized NADPH---hemoprotein reductase] + H2O
    1.14.14.61
      R11973 11-Hydroxyferruginol + 3 [Reduced NADPH---hemoprotein reductase] + 3 Oxygen  Carnosic acid + 3 [Oxidized NADPH---hemoprotein reductase] + 4 H2O
      R11989 Ferruginol + 3 [Reduced NADPH---hemoprotein reductase] + 3 Oxygen  Pisiferic acid + 3 [Oxidized NADPH---hemoprotein reductase] + 4 H2O
    1.14.14.62
      R11974 Ferruginol + [Reduced NADPH---hemoprotein reductase] + Oxygen  Salviol + [Oxidized NADPH---hemoprotein reductase] + H2O
    1.14.14.63
      R11975 beta-Amyrin + [Reduced NADPH---hemoprotein reductase] + Oxygen  Maniladiol + [Oxidized NADPH---hemoprotein reductase] + H2O
    1.14.14.64
      R11976 beta-Amyrin + [Reduced NADPH---hemoprotein reductase] + Oxygen  Daturadiol + [Oxidized NADPH---hemoprotein reductase] + H2O
    1.14.14.65
      R11977 Ferruginol + 2 [Reduced NADPH---hemoprotein reductase] + 2 Oxygen  Sugiol + 2 [Oxidized NADPH---hemoprotein reductase] + 3 H2O
      R11990 11-Hydroxyferruginol + 2 [Reduced NADPH---hemoprotein reductase] + 2 Oxygen  11-Hydroxysugiol + 2 [Oxidized NADPH---hemoprotein reductase] + 3 H2O
    1.14.14.66
      R08997 Demethylsuberosin + [Reduced NADPH---hemoprotein reductase] + Oxygen  Marmesin + [Oxidized NADPH---hemoprotein reductase] + H2O
    1.14.14.67
      R11979 11-Hydroxysugiol + [Reduced NADPH---hemoprotein reductase] + Oxygen  11,20-Dihydroxysugiol + [Oxidized NADPH---hemoprotein reductase] + H2O
      R11987 11-Hydroxyferruginol + [Reduced NADPH---hemoprotein reductase] + Oxygen  11,20-Dihydroxyferruginol + [Oxidized NADPH---hemoprotein reductase] + H2O
    1.14.14.68
      R11980 9beta-Pimara-7,15-diene + [Reduced NADPH---hemoprotein reductase] + Oxygen  9beta-Pimara-7,15-diene-3beta-ol + [Oxidized NADPH---hemoprotein reductase] + H2O
    1.14.14.69
      R11981 ent-Cassa-12,15-diene + 3 [Reduced NADPH---hemoprotein reductase] + 3 Oxygen  ent-3beta-Hydroxycassa-12,15-dien-2-one + 3 [Oxidized NADPH---hemoprotein reductase] + 4 H2O
      R11982 ent-Cassa-12,15-diene + [Reduced NADPH---hemoprotein reductase] + Oxygen  ent-Cassa-12,15-dien-2beta-ol + [Oxidized NADPH---hemoprotein reductase] + H2O
      R11983 ent-Cassa-12,15-dien-2beta-ol + [Reduced NADPH---hemoprotein reductase] + Oxygen  ent-Cassa-12,15-dien-2-one + [Oxidized NADPH---hemoprotein reductase] + 2 H2O
      R11984 ent-Cassa-12,15-dien-2-one + [Reduced NADPH---hemoprotein reductase] + Oxygen  ent-3beta-Hydroxycassa-12,15-dien-2-one + [Oxidized NADPH---hemoprotein reductase] + H2O
      R11985 ent-Cassa-12,15-dien-2beta-ol + [Reduced NADPH---hemoprotein reductase] + Oxygen  ent-Cassa-12,15-diene-2beta,3beta-diol + [Oxidized NADPH---hemoprotein reductase] + H2O
      R11986 ent-Cassa-12,15-diene-2beta,3beta-diol + [Reduced NADPH---hemoprotein reductase] + Oxygen  ent-3beta-Hydroxycassa-12,15-dien-2-one + [Oxidized NADPH---hemoprotein reductase] + 2 H2O
    1.14.14.70
      R11656 (+)-Sandaracopimaradiene + [Reduced NADPH---hemoprotein reductase] + Oxygen  ent-Sandaracopimaradien-3beta-ol + [Oxidized NADPH---hemoprotein reductase] + H2O
    1.14.14.71
      R12007 Cucurbitadienol + 2 [Reduced NADPH---hemoprotein reductase] + 2 Oxygen  11-Oxocucurbitadienol + 2 [Oxidized NADPH---hemoprotein reductase] + 3 H2O
      R12008 Cucurbitadienol + [Reduced NADPH---hemoprotein reductase] + Oxygen  11-Hydroxycucurbitadienol + [Oxidized NADPH---hemoprotein reductase] + H2O
      R12009 11-Hydroxycucurbitadienol + [Reduced NADPH---hemoprotein reductase] + Oxygen  11-Oxocucurbitadienol + [Oxidized NADPH---hemoprotein reductase] + 2 H2O
    1.14.14.72
      R12010 (-)-Drimenol + [Reduced NADPH---hemoprotein reductase] + Oxygen  Drimendiol + [Oxidized NADPH---hemoprotein reductase] + H2O
    1.14.14.73
      R12068 Albendazole + [Reduced NADPH---hemoprotein reductase] + Oxygen  Albendazole S-oxide + [Oxidized NADPH---hemoprotein reductase] + H2O
      R12069 Fenbendazole + [Reduced NADPH---hemoprotein reductase] + Oxygen  Fenbendazole S-oxide + [Oxidized NADPH---hemoprotein reductase] + H2O
    1.14.14.74
      R12070 Albendazole + [Reduced NADPH---hemoprotein reductase] + Oxygen  Hydroxyalbendazole + [Oxidized NADPH---hemoprotein reductase] + H2O
    1.14.14.75
      R12071 Fenbendazole + [Reduced NADPH---hemoprotein reductase] + Oxygen  4'-Hydroxyfenbendazole + [Oxidized NADPH---hemoprotein reductase] + H2O
    1.14.14.76
      R09861 ent-Isokaurene + Oxygen + [Reduced NADPH---hemoprotein reductase]  ent-2alpha-Hydroxyisokaurene + H2O + [Oxidized NADPH---hemoprotein reductase]
      R11978 ent-2alpha-Hydroxyisokaurene + Oxygen + [Reduced NADPH---hemoprotein reductase]  ent-2alpha,3alpha-Dihydroxyisokaurene + H2O + [Oxidized NADPH---hemoprotein reductase]
      R12058 ent-Isokaurene + 2 Oxygen + 2 [Reduced NADPH---hemoprotein reductase]  ent-2alpha,3alpha-Dihydroxyisokaurene + 2 [Oxidized NADPH---hemoprotein reductase] + 2 H2O
    1.14.14.77
      R11733 Phenylacetonitrile + [Reduced NADPH---hemoprotein reductase] + Oxygen  Mandelonitrile + [Oxidized NADPH---hemoprotein reductase] + H2O
    1.14.14.78
      R10728 Phylloquinone + [Reduced NADPH---hemoprotein reductase] + Oxygen  omega-Hydroxyphylloquinone + [Oxidized NADPH---hemoprotein reductase] + H2O
    1.14.14.79
      R10795 (4Z,7Z,10Z,13Z,16Z,19Z)-Docosahexaenoic acid + [Reduced NADPH---hemoprotein reductase] + Oxygen  22-Hydroxydocosahexaenoate + [Oxidized NADPH---hemoprotein reductase] + H2O
    1.14.14.80
      R12072 Long-chain fatty acid + [Reduced NADPH---hemoprotein reductase] + Oxygen  omega-Hydroxy-long-chain fatty acid + [Oxidized NADPH---hemoprotein reductase] + H2O
      R01348 Fatty acid + Oxygen + [Reduced NADPH---hemoprotein reductase]  omega-Hydroxy fatty acid + [Oxidized NADPH---hemoprotein reductase] + H2O
      R07041 Arachidonate + [Reduced NADPH---hemoprotein reductase] + Oxygen  20-HETE + [Oxidized NADPH---hemoprotein reductase] + H2O
      R07046 Arachidonate + [Reduced NADPH---hemoprotein reductase] + Oxygen  19(S)-HETE + [Oxidized NADPH---hemoprotein reductase] + H2O
      R09451 Hexadecanoic acid + [Reduced NADPH---hemoprotein reductase] + Oxygen  16-Hydroxypalmitate + [Oxidized NADPH---hemoprotein reductase] + H2O
      R09452 (9Z)-Octadecenoic acid + [Reduced NADPH---hemoprotein reductase] + Oxygen  18-Hydroxyoleate + [Oxidized NADPH---hemoprotein reductase] + H2O
    1.14.14.81
      R07369 Flavanone + [Reduced NADPH---hemoprotein reductase] + Oxygen  3'-Hydroxyflavanone + [Oxidized NADPH---hemoprotein reductase] + H2O
      R07370 3'-Hydroxyflavanone + [Reduced NADPH---hemoprotein reductase] + Oxygen  3',5'-Dihydroxyflavanone + [Oxidized NADPH---hemoprotein reductase] + H2O
      R10069 Flavanone + 2 [Reduced NADPH---hemoprotein reductase] + 2 Oxygen  3',5'-Dihydroxyflavanone + 2 [Oxidized NADPH---hemoprotein reductase] + 2 H2O
      R02442 Naringenin + [Reduced NADPH---hemoprotein reductase] + Oxygen  Eriodictyol + [Oxidized NADPH---hemoprotein reductase] + H2O
      R02443 Naringenin + 2 [Reduced NADPH---hemoprotein reductase] + 2 Oxygen  Pentahydroxyflavanone + 2 [Oxidized NADPH---hemoprotein reductase] + 2 H2O
      R03124 Dihydrokaempferol + [Reduced NADPH---hemoprotein reductase] + Oxygen  Taxifolin + [Oxidized NADPH---hemoprotein reductase] + H2O
      R03125 Dihydrokaempferol + 2 [Reduced NADPH---hemoprotein reductase] + 2 Oxygen  Dihydromyricetin + 2 [Oxidized NADPH---hemoprotein reductase] + 2 H2O
      R03639 Taxifolin + [Reduced NADPH---hemoprotein reductase] + Oxygen  Dihydromyricetin + [Oxidized NADPH---hemoprotein reductase] + H2O
      R04902 Eriodictyol + [Reduced NADPH---hemoprotein reductase] + Oxygen  Pentahydroxyflavanone + [Oxidized NADPH---hemoprotein reductase] + H2O
      R06537 Apigenin + [Reduced NADPH---hemoprotein reductase] + Oxygen  Luteolin + [Oxidized NADPH---hemoprotein reductase] + H2O
      R06538 Kaempferol + [Reduced NADPH---hemoprotein reductase] + Oxygen  Quercetin + [Oxidized NADPH---hemoprotein reductase] + H2O
      R10258 Quercetin + [Reduced NADPH---hemoprotein reductase] + Oxygen  Myricetin + [Oxidized NADPH---hemoprotein reductase] + H2O
      R10260 Luteolin + [Reduced NADPH---hemoprotein reductase] + Oxygen  Tricetin + [Oxidized NADPH---hemoprotein reductase] + H2O
    1.14.14.82
      R03615 Flavonoid + [Reduced NADPH---hemoprotein reductase] + Oxygen  3'-Hydroxyflavonoid + [Oxidized NADPH---hemoprotein reductase] + H2O
      R02442 Naringenin + [Reduced NADPH---hemoprotein reductase] + Oxygen  Eriodictyol + [Oxidized NADPH---hemoprotein reductase] + H2O
      R03124 Dihydrokaempferol + [Reduced NADPH---hemoprotein reductase] + Oxygen  Taxifolin + [Oxidized NADPH---hemoprotein reductase] + H2O
      R06537 Apigenin + [Reduced NADPH---hemoprotein reductase] + Oxygen  Luteolin + [Oxidized NADPH---hemoprotein reductase] + H2O
      R06538 Kaempferol + [Reduced NADPH---hemoprotein reductase] + Oxygen  Quercetin + [Oxidized NADPH---hemoprotein reductase] + H2O
      R08002 Liquiritigenin + [Reduced NADPH---hemoprotein reductase] + Oxygen  Butin + [Oxidized NADPH---hemoprotein reductase] + H2O
      R08032 Garbanzol + [Reduced NADPH---hemoprotein reductase] + Oxygen  Fustin + [Oxidized NADPH---hemoprotein reductase] + H2O
    1.14.14.83
      R08785 Geraniol + [Reduced NADPH---hemoprotein reductase] + Oxygen  (6E)-8-Hydroxygeraniol + [Oxidized NADPH---hemoprotein reductase] + H2O
    1.14.14.84
      R04366 Linalool + [Reduced NADPH---hemoprotein reductase] + Oxygen  (6E)-8-Hydroxylinalool + [Oxidized NADPH---hemoprotein reductase] + H2O
      R09924 (6E)-8-Hydroxylinalool + [Reduced NADPH---hemoprotein reductase] + Oxygen  (6E)-8-Oxolinalool + [Oxidized NADPH---hemoprotein reductase] + 2 H2O
      R09925 Linalool + 2 [Reduced NADPH---hemoprotein reductase] + 2 Oxygen  (6E)-8-Oxolinalool + 2 [Oxidized NADPH---hemoprotein reductase] + 3 H2O
      R09922 (+)-Linalool + [Reduced NADPH---hemoprotein reductase] + Oxygen  (6E)-8-Hydroxylinalool + [Oxidized NADPH---hemoprotein reductase] + H2O
      R09923 (-)-Linalool + [Reduced NADPH---hemoprotein reductase] + Oxygen  (6E)-8-Hydroxylinalool + [Oxidized NADPH---hemoprotein reductase] + H2O
    1.14.14.85
      R05832 7-Deoxyloganate + [Reduced NADPH---hemoprotein reductase] + Oxygen  Loganate + [Oxidized NADPH---hemoprotein reductase] + H2O
      R03556 Deoxyloganin + [Reduced NADPH---hemoprotein reductase] + Oxygen  Loganin + [Oxidized NADPH---hemoprotein reductase] + H2O
    1.14.14.86
      R06291 ent-Kaurene + [Reduced NADPH---hemoprotein reductase] + Oxygen  Kaur-16-en-18-ol + [Oxidized NADPH---hemoprotein reductase] + H2O
      R06292 Kaur-16-en-18-ol + [Reduced NADPH---hemoprotein reductase] + Oxygen  Kaur-16-en-18-al + [Oxidized NADPH---hemoprotein reductase] + 2 H2O
      R06293 Kaur-16-en-18-al + [Reduced NADPH---hemoprotein reductase] + Oxygen  Kaur-16-en-18-oic acid + [Oxidized NADPH---hemoprotein reductase] + H2O
      R10066 ent-Kaurene + 3 [Reduced NADPH---hemoprotein reductase] + 3 Oxygen  Kaur-16-en-18-oic acid + 3 [Oxidized NADPH---hemoprotein reductase] + 4 H2O
    1.14.14.87
      R07777 Liquiritigenin + Oxygen + [Reduced NADPH---hemoprotein reductase]  2,7,4'-Trihydroxyisoflavanone + H2O + [Oxidized NADPH---hemoprotein reductase]
      R07778 Naringenin + Oxygen + [Reduced NADPH---hemoprotein reductase]  2-Hydroxy-2,3-dihydrogenistein + H2O + [Oxidized NADPH---hemoprotein reductase]
      R07715 6,7,4'-Trihydroxyflavanone + Oxygen + [Reduced NADPH---hemoprotein reductase]  2,6,7,4'-Tetrahydroxyisoflavanone + H2O + [Oxidized NADPH---hemoprotein reductase]
    1.14.14.88
      R03006 Formononetin + [Reduced NADPH---hemoprotein reductase] + Oxygen  Calycosin + [Oxidized NADPH---hemoprotein reductase] + H2O

The hierarchy described above: Enzymatic Reactions
KEGG BRITE hierarchy br08201
